Eosinophilia, Tropical
Organism: Homo sapiens
Source: DisGeNet, disease

Members (7):
GATA3, IL5, MYD88, RAG2, SHARPIN, TLR2, TLR4